2-(S-glutathionyl)hydroquinone
Bos taurus, Comparative Toxicogenomics Database, MeSH C040166

Interactions in context:
- CAT protein results in decreased susceptibility to 2-(S-glutathionyl)hydroquinone (PMID 10996661)
